Pramiracetam hydrochloride (USAN)
KEGG drug D05592
Also called: Amacetam hydrochloride

Properties:
* Formula: C14H27N3O2. HCl
* Exact mass: 305.1870
* Mol weight: 305.84

Efficacy:
* Nootropic

Class:
* Neuropsychiatric agent
* DG01969  Racetam derivative, nootropic

Classification:
* Anatomical Therapeutic Chemical (ATC) classification > N NERVOUS SYSTEM > N06 PSYCHOANALEPTICS > N06B PSYCHOSTIMULANTS, AGENTS USED FOR ADHD AND NOOTROPICS > N06BX Other psychostimulants and nootropics > N06BX16 Pramiracetam
* Drug groups > Neuropsychiatric agent > DG01969  Racetam derivative, nootropic > DG00981  Pramiracetam

Comment:
* ATC code: N06BX16
* Chemical structure group: DG00981

Cross-references:
* CAS: 75733-50-5
* PubChem: 47207255
* LigandBox: D05592
